Methyldopa
Homo sapiens, Comparative Toxicogenomics Database, MeSH D008750

Methyldopa analog results in decreased activity of protein:
- GSTA1, GSTM1, GSTP1 (PMID 8131222)

Methyldopa results in decreased activity of protein:
- COMT (PMID 7053299)

Methyldopa results in increased expression of protein:
- PRL (PMID 1867878)

Methyldopa results in increased secretion of protein:
- PRL (PMID 7265421)

Interactions in context:
- COMT protein results in increased methylation of Methyldopa (PMID 11160877)

Effects on cell and tissue processes:
- Methyldopa results in increased cell death, in Blood, Cell Line, Tumor (PMID 27099147)
- Methyldopa results in increased cell death, in K562 Cells (PMID 27099147)
- [Methyldopa co-treated with Hydralazine co-treated with Furosemide co-treated with Metolazone co-treated with Propranolol] results in decreased regulation of blood pressure, in Cardiovascular System (PMID 635611)
- Methyldopa promotes the reaction [Indapamide results in decreased regulation of blood pressure], in Cardiovascular System (PMID 4077233)
- Methyldopa results in decreased regulation of blood pressure, in Blood Vessels (PMID 6125096)
- [Pindolol co-treated with Methyldopa] results in decreased regulation of blood pressure, in Kidney, Blood Vessels (PMID 6125096)
